PlaR regulon
Escherichia coli K-12 MG1655, RegulonDB 14.5

Encoded by: plaR
Also called: YiaJ; PlaR
Active forms: PlaR
Regulator type: transcription factor
Targets: 14 genes (0 activated, 14 repressed, 0 both)
Site symmetry: inverted-repeat
Sequences: binding site in capitals, flanks in lower case

Regulated transcription units and genes:
- plaR (promoter plaRp, sigma70): plaR, DNA-binding transcriptional repressor PlaR
    repressor, site aaatttcaatATGCGAAACTTGATTTCAAATatatcgatca at -55.0 from the transcription start; confirmed evidence (binding of cellular extracts; inferred computationally without human oversight; high-throughput genomic selex-chip evidence; binding of purified proteins; gene expression analysis). PMID 10913096, 31892694
- eda: eda, KHG/KDPG aldolase
    repressor, site cttggtgtatTATTGGACCGGTGTTTCAAAAttgcgttagt at -349.0 from the first gene; confirmed evidence (inferred computationally without human oversight; high-throughput genomic selex-chip evidence; binding of purified proteins; high-throughput expression microarray evidence). PMID 31892694
- glpA: glpA, anaerobic glycerol-3-phosphate dehydrogenase subunit A
    repressor, site tcaaaatgacGCATGAAATCACGTTTCACTTtcgaattatg at -99.0 from the first gene; confirmed evidence (inferred computationally without human oversight; high-throughput genomic selex-chip evidence; binding of purified proteins; high-throughput expression microarray evidence). PMID 31892694
- glpT: glpT, sn-glycerol 3-phosphate:phosphate antiporter
    repressor, site cataattcgaAAGTGAAACGTGATTTCATGCgtcattttga at -174.0 from the first gene; strong evidence (inferred computationally without human oversight; high-throughput genomic selex-chip evidence; binding of purified proteins). PMID 31892694
- ygjV: ygjV, inner membrane protein YgjV
    repressor, site gcgtttcataATGTGAAGCGCCGTTTGCTTTtccatacctg at -34.0 from the first gene; confirmed evidence (inferred computationally without human oversight; high-throughput genomic selex-chip evidence; binding of purified proteins; high-throughput expression microarray evidence). PMID 31892694
- yiaKLMNO-lyx-sgbHUE (promoter yiaKp1, sigma70): yiaK, 2,3-diketo-L-gulonate reductase; yiaL, DUF386 domain-containing protein YiaL; yiaM, 2,3-diketo-L-gulonate:Na+ symporter - membrane subunit; yiaN, 2,3-diketo-L-gulonate:Na+ symporter - membrane subunit; yiaO, 2,3-diketo-L-gulonate:Na+ symporter - periplasmic binding protein; lyxK, L-xylulose kinase; sgbH, 3-keto-L-gulonate-6-phosphate decarboxylase SgbH; sgbU, putative L-xylulose 5-phosphate 3-epimerase; sgbE, L-ribulose-5-phosphate 4-epimerase SgbE
    repressor, site tgatcgatatATTTGAAATCAAGTTTCGCATattgaaattt at -1.0 from the transcription start; confirmed evidence (binding of cellular extracts; inferred computationally without human oversight; high-throughput genomic selex-chip evidence; binding of purified proteins; gene expression analysis; high-throughput expression microarray evidence). PMID 10913096, 31892694
